STXBP5L (Homo sapiens): relations recorded in Comparative Toxicogenomics Database
Pathway Commons computed the links between genes from records about chemicals. Many just mean that two genes share a chemical or a treatment in the cited papers.

STXBP5L has its expression controlled by INS [PMID 28628672]; NOG [PMID 27188386].
STXBP5L is affected by 3-isobutyl-1-methyl-7H-xanthine [PMID 28628672]; 4,4'-sulfonyldiphenol [PMID 28628672]; FR900359 [PMID 37730182]; aflatoxin B1 [PMID 27153756, 30157460]; aristolochic acid A [PMID 33212167]; benzo[a]pyrene [PMID 27901495]; coumarin [PMID 35688186]; dexamethasone [PMID 28628672]; dorsomorphin [PMID 27188386]; indometacin [PMID 28628672]; levonorgestrel [PMID 19074003]; silicon dioxide [PMID 25895662]; sodium arsenite [PMID 29301061]; testosterone undecanoate [PMID 19074003]; valproic acid [PMID 23179753, 24383497, 24935251, 25979313, 26272509, 27188386]; vorinostat [PMID 27188386].